Salb-GEM: Cofactor and Prosthetic Group Metabolism
Organism: Streptomyces albus J1074
1 reaction and 4 genes.
The model file names no subsystems; reactions are grouped by the subsystem or pathway that their identifiers have in BiGG, VMH, KEGG or MetaCyc, so a group may be only a fragment of its pathway.

reaction | equation | compartment | EC | gene rule | PMID
hydrogen peroxide reductase (thioredoxin) | Hydrogen peroxide + Reduced thioredoxin -> 2 H2O + Oxidized thioredoxin | cytoplasm | 1.11.1.15, 1.11.1.16 | (XNR_1774 and XNR_5675) or (XNR_1774 and XNR_2995) or (XNR_1774 and XNR_1414) | -